glucose-6-phosphate dehydrogenase [NAD(P)+]
EC 1.1.1.363
Class: Oxidoreductases > Acting on the CH-OH group of donors > With NAD+ or NADP+ as acceptor
Systematic name: D-glucose-6-phosphate:NAD(P)+ 1-oxidoreductase
Also called: G6PDH; G6PD; Glc6PD

[Reaction]
D-glucose 6-phosphate + NAD(P)+ = 6-phospho-D-glucono-1,5-lactone + NAD(P)H + H+

[Reactions in KEGG]
D-Glucose 6-phosphate + NADP+ <=> D-Glucono-1,5-lactone 6-phosphate + NADPH + H+ (R00835)
beta-D-Glucose 6-phosphate + NADP+ <=> D-Glucono-1,5-lactone 6-phosphate + NADPH + H+ (R02736)
D-Glucose 6-phosphate + NAD+ <=> D-Glucono-1,5-lactone 6-phosphate + NADH + H+ (R10520)
beta-D-Glucose 6-phosphate + NAD+ <=> D-Glucono-1,5-lactone 6-phosphate + NADH + H+ (R10907)

[Substrates]
D-glucose 6-phosphate; NAD+; NADP+

[Products]
6-phospho-D-glucono-1,5-lactone; NADH; NADPH; H+

[Pathways]
Pentose phosphate pathway (map00030)
Metabolic pathways (map01100)
Biosynthesis of secondary metabolites (map01110)
Microbial metabolism in diverse environments (map01120)

[Comment]
The enzyme catalyses a step of the pentose phosphate pathway. The enzyme from the Gram-positive bacterium Leuconostoc mesenteroides prefers NADP+ while the enzyme from the Gram-negative bacterium Gluconacetobacter xylinus prefers NAD+. cf. EC 1.1.1.49, glucose-6-phosphate dehydrogenase (NADP+) and EC 1.1.1.388, glucose-6-phosphate dehydrogenase (NAD+).

[Orthologs]
glucose-6-phosphate 1-dehydrogenase (G6PD, zwf, K00036): human G6PD; budding yeast ZWF1; Arabidopsis G6PD4, G6PD3, G6PD5, G6PD2, G6PD1, G6PD6; E. coli zwf

[History]
EC 1.1.1.363 created 2013, modified 2015

[References]
Olive C et al. Glucose 6-phosphate dehydrogenase from Leuconostoc mesenteroides. Kinetic studies. J Biol Chem 246:2047-57 (1971) PMID:4396688
Lee WT and Levy HR. Lysine-21 of Leuconostoc mesenteroides glucose 6-phosphate dehydrogenase participates in substrate binding through charge-charge interaction. Protein Sci 1:329-34 (1992) PMID:1304341
Cosgrove MS et al. On the mechanism of the reaction catalyzed by glucose 6-phosphate dehydrogenase. Biochemistry 37:2759-67 (1998) PMID:9485426
Ragunathan S and Levy HR. Purification and characterization of the NAD-preferring glucose 6-phosphate dehydrogenase from Acetobacter hansenii (Acetobacter xylinum). Arch Biochem Biophys 310:360-6 (1994) PMID:8179320
